SLC10A1 (Homo sapiens): relations recorded in HumanCyc
The pairs below are inferred automatically from reactions and complexes. Any citations are for those, not for the pair itself.

SLC10A1 catalyses a step that follows the step catalysed by ATP1A1 [PMID 2430951, 2477373, 2559024, 2838329, 8132774, 8798450 and 11 more]; ATP1A2 [PMID 2430951, 2477373, 2559024, 2838329, 8132774, 8798450 and 11 more]; ATP1A3 [PMID 2430951, 2477373, 2559024, 2838329, 8132774, 8798450 and 11 more]; ATP1A4 [PMID 2430951, 2477373, 2559024, 2838329, 8132774, 8798450 and 11 more]; ATP1B1 [PMID 2430951, 2477373, 2559024, 2838329, 8132774, 8798450 and 11 more]; ATP1B2 [PMID 2430951, 2477373, 2559024, 2838329, 8132774, 8798450 and 11 more]; ATP1B3 [PMID 2430951, 2477373, 2559024, 2838329, 8132774, 8798450 and 11 more]; FXYD2 [PMID 2430951, 2477373, 2559024, 2838329, 8132774, 8798450 and 11 more]; NKAIN1; NKAIN2; NKAIN3; NKAIN4; SLC24A2; SLC24A3; SLC24A4; SLC24A5; SLC8A1; SLC8A2.
SLC10A1 catalyses a step that precedes the step catalysed by ATP1A1 [PMID 2430951, 2477373, 2559024, 2838329, 8132774, 8798450 and 11 more]; ATP1A2 [PMID 2430951, 2477373, 2559024, 2838329, 8132774, 8798450 and 11 more]; ATP1A3 [PMID 2430951, 2477373, 2559024, 2838329, 8132774, 8798450 and 11 more]; ATP1A4 [PMID 2430951, 2477373, 2559024, 2838329, 8132774, 8798450 and 11 more]; ATP1B1 [PMID 2430951, 2477373, 2559024, 2838329, 8132774, 8798450 and 11 more]; ATP1B2 [PMID 2430951, 2477373, 2559024, 2838329, 8132774, 8798450 and 11 more]; ATP1B3 [PMID 2430951, 2477373, 2559024, 2838329, 8132774, 8798450 and 11 more]; FXYD2 [PMID 2430951, 2477373, 2559024, 2838329, 8132774, 8798450 and 11 more]; NKAIN1; NKAIN2; NKAIN3; NKAIN4; SLC24A2; SLC24A3; SLC24A4; SLC24A5 [PMID 8132774, 12486725, 12663868, 14699511, 18166528, 23010199 and 1 more]; SLC8A1; SLC8A2.
SLC10A1 controls transport of the chemical bile acid; sodium(1+) [PMID 8132774, 12486725, 12663868, 14699511].